Relations of Homo sapiens CREB3L1 in Comparative Toxicogenomics Database, through Pathway Commons
This database curates links between chemicals and genes. Its gene-to-gene pairs are inferred by rule, often only because both genes are linked to the same chemical, so the cited papers may not show a direct effect.

CREB3L1 controls expression of VEGFA.
CREB3L1 has its expression controlled by TGFB1 [PMID 30165855].
CREB3L1 is affected by (-)-epigallocatechin 3-gallate [PMID 22079256]; 17beta-estradiol [PMID 30165855, 31614463, 32145629]; 5-aza-2'-deoxycytidine [PMID 27362941]; Aroclor 1254 [PMID 16934159]; BKM120 [PMID 36139627]; Copper [PMID 30911355]; N(alpha)-methyl-L-tryptophan [PMID 31054353]; N-methyl-4-phenylpyridinium [PMID 24810058]; aristolochic acid A [PMID 33212167]; benzo[a]pyrene [PMID 27901495]; bis(2-ethylhexyl) phthalate [PMID 31163220]; bisphenol A [PMID 20678512, 25181051, 32156529, 34585602]; cadmium atom [PMID 35301059]; calcitriol [PMID 21592394, 26485663]; chelator [PMID 30911355]; cisplatin [PMID 27392435]; doxorubicin [PMID 29803840, 30261314]; obeticholic acid [PMID 27939613]; potassium chromate [PMID 22079256]; sodium arsenite [PMID 22714537]; sotorasib [PMID 36139627]; sunitinib [PMID 31533062]; testosterone [PMID 21592394]; thapsigargin [PMID 23383089]; trametinib [PMID 36139627].
CREB3L1 is affected by valproic acid [PMID 21427059, 29501571].